Functional roles, each with the reactions it catalyses.

Hexose phosphate transport protein UhpT
  2 Phosphate [inside] + D-glucose-6-phosphate [outside] <=> 2 Phosphate [outside] + D-glucose-6-phosphate [inside] (rxn05563)
  2 Phosphate [inside] + D-mannose-6-phosphate [outside] <=> 2 Phosphate [outside] + D-mannose-6-phosphate [inside] (rxn10187)
  2 Phosphate [inside] + L-Fucose 1-phosphate [outside] <=> 2 Phosphate [outside] + L-Fucose 1-phosphate [inside] (rxn10188)

Name of this SEED subsystem: Hexose Phosphate Uptake System
Class: Carbohydrates > Monosaccharides